Schematic diagram illustrating the effects of HIV-1 Tat on occludin, RAGE, and LRP1 in brain endothelial cells
HIV-1 Tat Regulates Occludin and Aβ Transfer Receptor Expression in Brain Endothelial Cells via Rho/ROCK Signaling Pathway. Yanlan Chen, et al. Oxid Med Cell Longev. 2016;2016:4196572. PMC4985576, F5

Schematic diagram illustrating the effects of HIV-1 Tat on occludin, RAGE, and LRP1 in brain endothelial cells. Exposure to HIV-1 Tat resulted in RAGE overexpression, which downregulated occludin and LRP1, stimulating the transfer of Aβ from the blood into the brain. HF protected against these effects. Exposure to HF inhibited HIV-1 Tat-induced dysregulation of occludin, RAGE, and LRP1.
